Dendritic cell signalling (part 2 of 4)
published molecular map. Organism: Homo sapiens.

- NFKB/IKB complex (2xNFKB(p65-p50dimer):IKB) [Cytoplasm] => NFKB/IKB complex (IKB {phosphorylated}:2xNFKB(p65-p50dimer)) [Cytoplasm] (catalysed by CASP10_CLEAVED [Cytoplasm], CASP8_CLEAVED {active} [Cytoplasm], IKK1-IKK2p-NEMO COMPLEX (IKK2 {phosphorylated}:NEMO {ubiquitinated}:IKKE) [Cytoplasm], IKK1p-IKK2-NEMO COMPLEX (IKK1:IKK2 {phosphorylated}:NEMO {ubiquitinated}) [Cytoplasm]; .Li J, Peet GW, Pullen SS, Schembri-King J, Warren TC, Marcu KB, Kehry MR, Barton R, Jakes S. Recombinant IkappaB kinases alpha and beta are direct kinases of Ikappa Balpha.J Biol Chem. 1998 Nov 13;273(46):30736-41. . Regnier, C. H. et al. Identification and characterization of an IkappaB kinase. Cell 90, 373-83 (1997). . Karin, M. & Ben-Neriah, Y. Phosphorylation meets ubiquitination: the control of NF-[kappa]B activity. Annu Rev Immunol 18, 621-63 (2000). .Takahashi K, Kawai T, Kumar H, Sato S, Yonehara S, Akira S. Roles of caspase-8 and caspase-10 in innate immune responses to double-stranded RNA. J Immunol. 2006 Apr 15;176(8):4520-4.; PMID 9804849, 9244310, 10837071, 16585540)
- CASP8_CLEAVED {active} [Cytoplasm] => SIKE [Cytoplasm] (. Shu HB, Takeuchi M, Goeddel DV. The tumor necrosis factor receptor 2 signal transducers TRAF2 and c-IAP1 are components of the tumor necrosis factor receptor 1 signaling complex. Proc Natl Acad Sci U S A. 1996 Nov 26;93(24):13973-8. .Hsu H, Shu HB, Pan MG, Goeddel DV. TRADD-TRAF2 and TRADD-FADD interactions define two distinct TNF receptor 1 signal transduction pathways.Cell. 1996 Jan 26;84(2):299-308..Takahashi K, Kawai T, Kumar H, Sato S, Yonehara S, Akira S. Roles of caspase-8 and caspase-10 in innate immune responses to double-stranded RNA. J Immunol. 2006 Apr 15;176(8):4520-4. .Takahashi K, Kawai T, Kumar H, Sato S, Yonehara S, Akira S. Roles of caspase-8 and caspase-10 in innate immune responses to double-stranded RNA. J Immunol. 2006 Apr 15;176(8):4520-4.; PMID 8943045, 8565075, 16585540)
- CASP8_CLEAVED {active} [Cytoplasm] => Apoptosis [Cytoplasm] (. Shu HB, Takeuchi M, Goeddel DV. The tumor necrosis factor receptor 2 signal transducers TRAF2 and c-IAP1 are components of the tumor necrosis factor receptor 1 signaling complex. Proc Natl Acad Sci U S A. 1996 Nov 26;93(24):13973-8. .Hsu H, Shu HB, Pan MG, Goeddel DV. TRADD-TRAF2 and TRADD-FADD interactions define two distinct TNF receptor 1 signal transduction pathways.Cell. 1996 Jan 26;84(2):299-308..Takahashi K, Kawai T, Kumar H, Sato S, Yonehara S, Akira S. Roles of caspase-8 and caspase-10 in innate immune responses to double-stranded RNA. J Immunol. 2006 Apr 15;176(8):4520-4. .Takahashi K, Kawai T, Kumar H, Sato S, Yonehara S, Akira S. Roles of caspase-8 and caspase-10 in innate immune responses to double-stranded RNA. J Immunol. 2006 Apr 15;176(8):4520-4. .Balachandran S,Kim CN,Yeh WC,Mak TW,Bhalla K,Barber GN. Activation of the dsRNA-dependent protein kinase, PKR, induces apoptosis through FADD-mediated death signaling.EMBO J. 1998 Dec 1;17(23):6888-902.; PMID 8943045, 8565075, 16585540, 9843495)
- NFKB/IKB complex (IKB {phosphorylated}:2xNFKB(p65-p50dimer)) [Cytoplasm] => IKB {phosphorylated} [Cytoplasm] + 2xNFKB(p65-p50dimer) {active} [Cytoplasm] (dissociation; inhibited by PP2A [Cytoplasm]; .DiDonato JA, Hayakawa M, Rothwarf DM, Zandi E,Karin M.A cytokine-responsive IkappaB kinase that activates the transcription factor NF-kappaB.Nature. 1997 Aug 7;388(6642):519-21 . Sun SC, Maggirwar SB, Harhaj E.Activation of NF-kappa B by phosphatase inhibitors involves the phosphorylation of I kappa B alpha at phosphatase 2A-sensitive sites. J Biol Chem. 1995 Aug 4;270(31):18347-51.; PMID 9252186, 7629157)
- 2xNFKB(p65-p50dimer) {active} [Cytoplasm] => CXCL10 mRNA [Nucleus] (transcription; . Borgland SL, Bowen GP, Wong NC, Libermann TA, Muruve DA. Adenovirus vector-induced expression of the C-X-C chemokine IP-10 is mediated through capsid-dependent activation of NF-kappaB. J Virol. 2000 May;74(9):3941-7.; PMID 10756005)
- 2xNFKB(p65-p50dimer) {active} [Cytoplasm] => IL8 mRNA [Nucleus] (transcription; .Yu Y, Zeng H, Lyons S, Carlson A, Merlin D, Neish AS, Gewirtz AT. TLR5-mediated activation of p38 MAPK regulates epithelial IL-8 expression via posttranscriptional mechanism. Am J Physiol Gastrointest Liver Physiol. 2003 Aug;285(2):G282-90. Epub 2003 Apr 17. .Hayashi F, Smith KD, Ozinsky A, Hawn TR, Yi EC, Goodlett DR, Eng JK, Akira S, Underhill DM, Aderem A.The innate immune response to bacterial flagellin is mediated by Toll-like receptor 5. Nature. 2001 Apr 26;410(6832):1099-103.; PMID 12702497, 11323673)
- 2xNFKB(p65-p50dimer) {active} [Cytoplasm] => IFNB mRNA [Nucleus] (transcription; Jiang, Z., Mak, T. W., Sen, G. & Li, X. Toll-like receptor 3-mediated activation of NF-kappaB and IRF3 diverges at Toll-IL-1 receptor domain-containing adapter inducing IFN-beta. Proc Natl Acad Sci U S A 101, 3533-8 (2004). Kim, T., Kim, T. Y., Lee, W. G., Yim, J. & Kim, T. K. Signaling pathways to the assembly of an interferon-beta enhanceosome. Chemical genetic studies with a small molecule. J Biol Chem 275, 16910-7 (2000).; PMID 14982987, 10747925)
- 2xNFKB(p65-p50dimer) {active} [Cytoplasm] => CCL5 mRNA [Nucleus] (transcription; .Sankar S, Chan H, Romanow WJ, Li J, Bates RJ. IKK-i signals through IRF3 and NFkappaB to mediate the production of inflammatory cytokines. Cell Signal. 2006 Jul;18(7):982-93. Epub 2005 Sep 30. . Genin P, Algarte M, Roof P, Lin R, Hiscott J. Regulation of RANTES chemokine gene expression requires cooperativity between NF-kappa B and IFN-regulatory factor transcription factors. J Immunol. 2000 May 15;164(10):5352-61.; PMID 16199137, 10799898)
- 2xNFKB(p65-p50dimer) {active} [Cytoplasm] => 2xNFKB(p65-p50dimer) {active} [Nucleus] (transport; .DiDonato JA, Hayakawa M, Rothwarf DM, Zandi E,Karin M.A cytokine-responsive IkappaB kinase that activates the transcription factor NF-kappaB.Nature. 1997 Aug 7;388(6642):519-21 . Sun SC, Maggirwar SB, Harhaj E.Activation of NF-kappa B by phosphatase inhibitors involves the phosphorylation of I kappa B alpha at phosphatase 2A-sensitive sites. J Biol Chem. 1995 Aug 4;270(31):18347-51.; PMID 9252186, 7629157)
- 2xNFKB(p65-p50dimer) {active} [Nucleus] => IL23a mRNA [Nucleus] (transcription)
- 2xNFKB(p65-p50dimer) {active} [Nucleus] => IL12b mRNA [Nucleus] (transcription)
- 2xNFKB(p65-p50dimer) {active} [Nucleus] => IL12a mRNA [Nucleus] (transcription; . David E. Levy and Adolfo García-Sastrea. The virus battles: IFN induction of the antiviral state and mechanisms of viral evasion. Cytokine & Growth Factor Reviews Volume 12, Issues 2-3 , June 2001, Pages 143-156 . Yang H,Lin CH,Ma G,Baffi MO,Wathelet MG. Interferon regulatory factor-7 synergizes with other transcription factors through multiple interactions with p300/CBP coactivators.J Biol Chem. 2003 May 2;278(18):15495-504. Epub 2003 Feb 25. Diego Laderach, Daniel Compagno, Olivier Danos William Vainchenker and Anne Galy.RNA Interference Shows Critical Requirement for NF-{kappa}B p50 in the Production of IL-12 by Human Dendritic Cells. Diego Laderach, Daniel Compagno, Olivier Danos William Vainchenker and Anne Galy. The Journal of Immunology, 2003, 171: 1750-1757.\ Alexopoulou L, Holt AC, Medzhitov R, Flavell RA. Recognition of double-stranded RNA and activation of NF-kappaB by Toll-like receptor 3. Nature. 2001 Oct 18;413(6857):732-8.; PMID 11325598, 12604599, 12902474, 11607032)
- 2xNFKB(p65-p50dimer) {active} [Nucleus] => IL6 mRNA [Nucleus] (transcription; . Paludan SR.Requirements for the induction of interleukin-6 by herpes simplex virus-infected leukocytes. J Virol. 2001 Sep;75(17):8008-15.; PMID 11483745)
- 2xNFKB(p65-p50dimer) {active} [Nucleus] => IL1b mRNA [Nucleus] (transcription)
- IKB {phosphorylated} [Cytoplasm] => IKB {phosphorylated, ubiquitinated} [Cytoplasm] (.DiDonato JA, Hayakawa M, Rothwarf DM, Zandi E,Karin M.A cytokine-responsive IkappaB kinase that activates the transcription factor NF-kappaB.Nature. 1997 Aug 7;388(6642):519-21; PMID 9252186)
- IKB {phosphorylated, ubiquitinated} [Cytoplasm] => (degraded) (.DiDonato JA, Hayakawa M, Rothwarf DM, Zandi E,Karin M.A cytokine-responsive IkappaB kinase that activates the transcription factor NF-kappaB.Nature. 1997 Aug 7;388(6642):519-21; PMID 9252186)
- TBK1 [Cytoplasm] + IKK1 [Cytoplasm] + NAP1 [Cytoplasm] => IKKE-NAP1-TBK1COMPLEX (IKKE:TBK1:NAP1) [Cytoplasm] (association; catalysed by MDA5-MAV COMPLEX (MDA-5 {active}:MAVs) [Mitochondria]; inhibited by SIKE [Cytoplasm]; [MAV --> IKKE-complex] . Huang J, Liu T, Xu LG, Chen D, Zhai Z, Shu HB.SIKE is an IKK epsilon/TBK1-associated suppressor of TLR3- and virus-triggered IRF-3 activation pathways.EMBO J. 2005 Dec 7;24(23):4018-28. Epub 2005 Nov 10. .Fujita F, Taniguchi Y, Kato T, Narita Y, Furuya A, Ogawa T, Sakurai H, Joh T, Itoh M, Delhase M, Karin M, Nakanishi M. Identification of NAP1, a regulatory subunit of IkappaB kinase-related kinases that potentiates NF-kappaB signaling. Mol Cell Biol. 2003 Nov;23(21):7780-93. Seth, R. B., Sun, L. & Chen, Z. J. Antiviral innate immunity pathways. Cell Res 16, 141-7 (2006). Sasai, M., Matsumoto, M. & Seya, T. The Kinase Complex Responsible for IRF-3-Mediated IFN-{beta} Production in Myeloid Dendritic Cells (mDC). J Biochem (Tokyo) 139, 171-5 (2006). Johnson, C. L. & Gale, M., Jr. CARD games between virus and host get a new player. Trends Immunol 27, 1-4 (2006). Fitzgerald, K. A. et al. IKKepsilon and TBK1 are essential components of the IRF3 signaling pathway. Nat Immunol 4, 491-6 (2003). Paz S,Sun Q,Nakhaei P,Romieu-Mourez R,Goubau D,Julkunen I,Lin R,Hiscott J. Induction of IRF-3 and IRF-7 phosphorylation following activation of the RIG-I pathway.Cell Mol Biol (Noisy-le-grand). 2006 May 15;52(1):17-28. .Sasai M,Shingai M,Funami K,Yoneyama M, Fujita T,Matsumoto M,Seya T.NAK-associated protein 1 participates in both the TLR3 and the cytoplasmic pathways in type I IFN induction.J Immunol. 2006 Dec 15;177(12):8676-83.; PMID 16281057, 14560022, 16474426, 16452304, 16309964, 12692549, 16914100, 17142768)
- TRAF3 [Endosome] => IKKE-NAP1-TBK1COMPLEX (IKKE:TBK1:NAP1) [Cytoplasm] (inhibited by SIKE [Cytoplasm]; Beichu Guo and Genhong ChengModulation of the Interferon Antiviral Response by the TBK1/IKKi Adaptor Protein TANK. J. Biol. Chem., Vol. 282, Issue 16, 11817-11826, April 20, 2007 .Fujita F, Taniguchi Y, Kato T, Narita Y, Furuya A, Ogawa T, Sakurai H, Joh T, Itoh M, Delhase M, Karin M, Nakanishi M. Identification of NAP1, a regulatory subunit of IkappaB kinase-related kinases that potentiates NF-kappaB signaling. Mol Cell Biol. 2003 Nov;23(21):7780-93. . Huang J, Liu T, Xu LG, Chen D, Zhai Z, Shu HB.SIKE is an IKK epsilon/TBK1-associated suppressor of TLR3- and virus-triggered IRF-3 activation pathways.EMBO J. 2005 Dec 7;24(23):4018-28. Epub 2005 Nov 10. . Oshiumi H, Matsumoto M, Funami K, Akazawa T, Seya T.TICAM-1, an adaptor molecule that participates in Toll-like receptor 3-mediated interferon-beta induction.Nat Immunol. 2003 Feb;4(2):161-7. Epub 2003 Jan 21. . Yamamoto M, Sato S, Mori K, Hoshino K, Takeuchi O, Takeda K, Akira S. A novel Toll/IL-1 receptor domain-containing adapter that preferentially activates the IFN-beta promoter in the Toll-like receptor signaling.Nat Immunol. 2003 Feb;4(2):105-6 .Sato S,Sugiyama M,Yamamoto M,Watanabe Y,Kawai T,Takeda K,Akira S.Toll/IL-1 receptor domain-containing adaptor inducing IFN-beta (TRIF) associates with TNF receptor-associated factor 6 and TANK-binding kinase 1, and activates two distinct transcription factors, NF-kappa B and IFN-regulatory factor-3, in the Toll-like receptor signaling.J Immunol. 2003 Oct 15;171(8):4304-10; PMID 17327220, 14560022, 16281057, 12539043, 12471095, 14530355)
- IRF3 [Cytoplasm] => 2xIRF3 {phosphorylated} [Cytoplasm] (catalysed by IKKE-NAP1-TBK1COMPLEX (IKKE:TBK1:NAP1) [Cytoplasm], TANK-TBK1-IKKE complex (TANK:IKKE:TBK1) {active} [Cytoplasm]; possibly catalysed by AKT {phosphorylated} [Cytoplasm]; .Fujita F, Taniguchi Y, Kato T, Narita Y, Furuya A, Ogawa T, Sakurai H, Joh T, Itoh M, Delhase M, Karin M, Nakanishi M. Identification of NAP1, a regulatory subunit of IkappaB kinase-related kinases that potentiates NF-kappaB signaling. Mol Cell Biol. 2003 Nov;23(21):7780-93. . tenOever BR,Sharma S, Zou W, Sun Q, Grandvaux N,Julkunen I,Hemmi H,Yamamoto M,Akira S,Yeh WC, Lin R,Hiscott J. Activation of TBK1 and IKKvarepsilon kinases by vesicular stomatitis virus infection and the role of viral ribonucleoprotein in the development of interferon antiviral immunity. J Virol. 2004 Oct;78(19):10636-49. . Tatsuya Saitoh1, Adrian Tun-Kyi, Akihide Ryo, Masahiro Yamamoto, Greg Finn, Takashi Fujita, Shizuo Akira, Naoki Yamamoto1, Kun Ping Lu & Shoji Yamaoka. Negative regulation of interferon-regulatory factor 3–dependent innate antiviral response by the prolyl isomerase Pin1. Nature Immunology 7, 598 - 605 (2006) .Sarkar SN, Peters KL, Elco CP, Sakamoto S, Pal S, Sen GC. Novel roles of TLR3 tyrosine phosphorylation and PI3 kinase in double-stranded RNA signaling.Nat Struct Mol Biol. 2004 Nov;11(11):1060-7. Seth, R. B., Sun, L. & Chen, Z. J. Antiviral innate immunity pathways. Cell Res 16, 141-7 (2006). Sasai, M., Matsumoto, M. & Seya, T. The Kinase Complex Responsible for IRF-3-Mediated IFN-{beta} Production in Myeloid Dendritic Cells (mDC). J Biochem (Tokyo) 139, 171-5 (2006). Johnson, C. L. & Gale, M., Jr. CARD games between virus and host get a new player. Trends Immunol 27, 1-4 (2006). [Formation of IKKE-complex] Fitzgerald, K. A. et al. IKKepsilon and TBK1 are essential components of the IRF3 signaling pathway. Nat Immunol 4, 491-6 (2003). Sasai, M., Matsumoto, M. & Seya, T. The Kinase Complex Responsible for IRF-3-Mediated IFN-{beta} Production in Myeloid Dendritic Cells (mDC). J Biochem (Tokyo) 139, 171-5 (2006). . Seth RB, Sun L, Ea CK, Chen ZJ.Identification and characterization of MAVS, a mitochondrial antiviral signaling protein that activates NF-kappaB and IRF 3. Cell. 2005 Sep 9;122(5):669-82. . McWhirter, S. M.; Fitzgerald, K. A.; Rosains, J.; Rowe, D. C.; Golenbock, D. T.; Maniatis, T. IFN-regulatory factor 3-dependent gene expression is defective in Tbk1-deficient mouse embryonic fibroblasts. Proc. Nat. Acad. Sci. 101: 233-238, 2004. . Seth RB, Sun L, Ea CK, Chen ZJ.Identification and characterization of MAVS, a mitochondrial antiviral signaling protein that activates NF-kappaB and IRF 3. Cell. 2005 Sep 9;122(5):669-82.; PMID 14560022, 15367631, 16699525, 15502848, 16474426, 16452304, 16309964, 12692549, 16125763, 14679297)
- NFKB/IKB complex (2xNFKB(p65-p50dimer):IKB) [Cytoplasm] => NFKB/IKB complex (IKB:2xNFKB(p65-p50dimer) {phosphorylated}) [Cytoplasm] (catalysed by IKKE-NAP1-TBK1COMPLEX (IKKE:TBK1:NAP1) [Cytoplasm]; .Fujita F, Taniguchi Y, Kato T, Narita Y, Furuya A, Ogawa T, Sakurai H, Joh T, Itoh M, Delhase M, Karin M, Nakanishi M. Identification of NAP1, a regulatory subunit of IkappaB kinase-related kinases that potentiates NF-kappaB signaling. Mol Cell Biol. 2003 Nov;23(21):7780-93.; PMID 14560022)
- 2xIRF3 {phosphorylated} [Cytoplasm] => 2xIRF3 {ubiquitinated} [Cytoplasm] (catalysed by PIN1 [Cytoplasm]; Pin1 is involved in the termination of IRF3-dependent transcriptional activation.Pin1 interacts with IRF3 through its phosphorylated Ser339–Pro340 and promotes proteasome-dependent degradation of activated IRF3. .Saitoh T,Tun-Kyi A,Ryo A,Yamamoto M, Finn G,Fujita T,Akira S,Yamamoto N, Lu KP,Yamaoka S.Negative regulation of interferon-regulatory factor 3-dependent innate antiviral response by the prolyl isomerase Pin1.Nat Immunol. 2006 Jun;7(6):555-7.; PMID 16699525)
- 2xIRF3 {phosphorylated} [Cytoplasm] + P300 [Cytoplasm] + CBP [Cytoplasm] => IRF3-COMPLEX (2xIRF3 {phosphorylated}:CBP) [Nucleus] (transport; Phosphorylated IRF3 dimer translocates to the nucleus and associates with CBP/p300 to form a holocomplex. Phosphorylation at ser385, 386 are crucial for both homodimerisation and transactivation potetial of IRF3. Suhara, W. et al. Analyses of virus-induced homomeric and heteromeric protein associations between IRF-3 and coactivator CBP/p300. J Biochem (Tokyo) 128, 301-7 (2000). . Yoneyama M,Suhara W,Fukuhara Y,Fukuda M,Nishida E,Fujita T. Direct triggering of the type I interferon system by virus infection: activation of a transcription factor complex containing IRF-3 and CBP/p300. EMBO J. 1998 Feb 16;17(4):1087-95.; PMID 10920266, 9463386)
- 2xIRF3 {ubiquitinated} [Cytoplasm] => (degraded) (Pin1 is involved in the termination of IRF3-dependent transcriptional activation.Pin1 interacts with IRF3 through its phosphorylated Ser339–Pro340 and promotes proteasome-dependent degradation of activated IRF3. .Saitoh T,Tun-Kyi A,Ryo A,Yamamoto M, Finn G,Fujita T,Akira S,Yamamoto N, Lu KP,Yamaoka S.Negative regulation of interferon-regulatory factor 3-dependent innate antiviral response by the prolyl isomerase Pin1.Nat Immunol. 2006 Jun;7(6):555-7.; PMID 16699525)
- IRF3-COMPLEX (2xIRF3 {phosphorylated}:CBP) [Nucleus] => CBP [Nucleus] + 2xIRF3 [Nucleus] + P300 [Nucleus] (dissociation; .Lin R,Heylbroeck C, Pitha PM,Hiscott J.Virus-dependent phosphorylation of the IRF-3 transcription factor regulates nuclear translocation, transactivation potential, and proteasome-mediated degradation. Mol Cell Biol. 1998 May;18(5):2986-96.; PMID 9566918)
- IRF3-COMPLEX (2xIRF3 {phosphorylated}:CBP) [Nucleus] => IL12a mRNA [Nucleus] (transcription; Diego Laderach, Daniel Compagno, Olivier Danos William Vainchenker and Anne Galy.RNA Interference Shows Critical Requirement for NF-{kappa}B p50 in the Production of IL-12 by Human Dendritic Cells. Diego Laderach, Daniel Compagno, Olivier Danos William Vainchenker and Anne Galy. The Journal of Immunology, 2003, 171: 1750-1757.\ Alexopoulou L, Holt AC, Medzhitov R, Flavell RA. Recognition of double-stranded RNA and activation of NF-kappaB by Toll-like receptor 3. Nature. 2001 Oct 18;413(6857):732-8.; PMID 12902474, 11607032)
- IRF3-COMPLEX (2xIRF3 {phosphorylated}:CBP) [Nucleus] => CCL5 mRNA [Nucleus] (transcription; .Lin R, Heylbroeck C, Genin P, Pitha PM, Hiscott J. Essential role of interferon regulatory factor 3 in direct activation of RANTES chemokine transcription. Mol Cell Biol. 1999 Feb;19(2):959-66.; PMID 9891032)
- IRF3-COMPLEX (2xIRF3 {phosphorylated}:CBP) [Nucleus] => CXCL10 mRNA [Nucleus] (transcription; . Sankar S,Chan H,Romanow WJ,Li J,Bates RJ.IKK-i signals through IRF3 and NFkappaB to mediate the production of inflammatory cytokines.Cell Signal. 2006 Jul;18(7):982-93. Epub 2005 Sep 30.; PMID 16199137)
- IRF3-COMPLEX (2xIRF3 {phosphorylated}:CBP) [Nucleus] => IFNA mRNA [Nucleus] (transcription; .Civas A,Genin P,Morin P, Lin R,Hiscott J. Promoter organization of the interferon-A genes differentially affects virus-induced expression and responsiveness to TBK1 and IKKepsilon.J Biol Chem. 2006 Feb 24;281(8):4856-66. Epub 2005 Dec 27.; PMID 16380379)
- IRF3-COMPLEX (2xIRF3 {phosphorylated}:CBP) [Nucleus] => IFNB mRNA [Nucleus] (transcription; Suhara, W. et al. Analyses of virus-induced homomeric and heteromeric protein associations between IRF-3 and coactivator CBP/p300. J Biochem (Tokyo) 128, 301-7 (2000). Kim, T., Kim, T. Y., Lee, W. G., Yim, J. & Kim, T. K. Signaling pathways to the assembly of an interferon-beta enhanceosome. Chemical genetic studies with a small molecule. J Biol Chem 275, 16910-7 (2000).; PMID 10920266, 10747925)
- 2xIRF7 {phosphorylated} [Nucleus] + CBP [Nucleus] + P300 [Nucleus] => IRF7-CBP-P300 (CBP:P300) [Nucleus] (association; . David E. Levy and Adolfo García-Sastrea. The virus battles: IFN induction of the antiviral state and mechanisms of viral evasion. Cytokine & Growth Factor Reviews Volume 12, Issues 2-3 , June 2001, Pages 143-156 . Yang H,Lin CH,Ma G,Baffi MO,Wathelet MG. Interferon regulatory factor-7 synergizes with other transcription factors through multiple interactions with p300/CBP coactivators.J Biol Chem. 2003 May 2;278(18):15495-504. Epub 2003 Feb 25.; PMID 11325598, 12604599)
- IRF7-CBP-P300 (CBP:P300) [Nucleus] => IFNA mRNA [Nucleus] (transcription; .Civas A,Genin P,Morin P, Lin R,Hiscott J. Promoter organization of the interferon-A genes differentially affects virus-induced expression and responsiveness to TBK1 and IKKepsilon.J Biol Chem. 2006 Feb 24;281(8):4856-66. Epub 2005 Dec 27.; PMID 16380379)
- IRF7-CBP-P300 (CBP:P300) [Nucleus] => IFNB mRNA [Nucleus] (transcription; . David E. Levy and Adolfo García-Sastrea. The virus battles: IFN induction of the antiviral state and mechanisms of viral evasion. Cytokine & Growth Factor Reviews Volume 12, Issues 2-3 , June 2001, Pages 143-156 . Yang H,Lin CH,Ma G,Baffi MO,Wathelet MG. Interferon regulatory factor-7 synergizes with other transcription factors through multiple interactions with p300/CBP coactivators.J Biol Chem. 2003 May 2;278(18):15495-504. Epub 2003 Feb 25.; PMID 11325598, 12604599)
- IRF7-CBP-P300 (CBP:P300) [Nucleus] => CXCL10 mRNA [Nucleus] (transcription; .Veckman V,Osterlund P,Fagerlund R,Melen K,Matikainen S,Julkunen I.TNF-alpha and IFN-alpha enhance influenza-A-virus-induced chemokine gene expression in human A549 lung epithelial cells.Virology. 2006 Feb 5;345(1):96-104. Epub 2005 Oct 25.; PMID 16253303)
- IRF7-CBP-P300 (CBP:P300) [Nucleus] => CCL5 mRNA [Nucleus] (transcription; . Genin P, Algarte M, Roof P, Lin R, Hiscott J. Regulation of RANTES chemokine gene expression requires cooperativity between NF-kappa B and IFN-regulatory factor transcription factors. J Immunol. 2000 May 15;164(10):5352-61.; PMID 10799898)
- 2xIRF3 [Nucleus] => 2xIRF3 [Cytoplasm] (transport; inhibited by DNA-PK [Nucleus]; .Lin R,Heylbroeck C, Pitha PM,Hiscott J.Virus-dependent phosphorylation of the IRF-3 transcription factor regulates nuclear translocation, transactivation potential, and proteasome-mediated degradation. Mol Cell Biol. 1998 May;18(5):2986-96. . Karpova AY,Trost M,Murray JM,Cantley LC,Howley PM. Interferon regulatory factor-3 is an in vivo target of DNA-PK.Proc Natl Acad Sci U S A. 2002 Mar 5;99(5):2818-23.; PMID 9566918, 11867762)
- 2xIRF3 [Cytoplasm] => (degraded) (.Lin R,Heylbroeck C, Pitha PM,Hiscott J.Virus-dependent phosphorylation of the IRF-3 transcription factor regulates nuclear translocation, transactivation potential, and proteasome-mediated degradation. Mol Cell Biol. 1998 May;18(5):2986-96.; PMID 9566918)
- NFKB/IKB complex (IKB:2xNFKB(p65-p50dimer) {phosphorylated}) [Cytoplasm] => 2xNFKB(p65-p50dimer) {phosphorylated} [Cytoplasm] + IKB {phosphorylated} [Cytoplasm] (dissociation; .Fujita F, Taniguchi Y, Kato T, Narita Y, Furuya A, Ogawa T, Sakurai H, Joh T, Itoh M, Delhase M, Karin M, Nakanishi M. Identification of NAP1, a regulatory subunit of IkappaB kinase-related kinases that potentiates NF-kappaB signaling. Mol Cell Biol. 2003 Nov;23(21):7780-93.; PMID 14560022)
- CASP10_CLEAVED [Cytoplasm] => Apoptosis [Cytoplasm] (. Shu HB, Takeuchi M, Goeddel DV. The tumor necrosis factor receptor 2 signal transducers TRAF2 and c-IAP1 are components of the tumor necrosis factor receptor 1 signaling complex. Proc Natl Acad Sci U S A. 1996 Nov 26;93(24):13973-8. .Hsu H, Shu HB, Pan MG, Goeddel DV. TRADD-TRAF2 and TRADD-FADD interactions define two distinct TNF receptor 1 signal transduction pathways.Cell. 1996 Jan 26;84(2):299-308..Takahashi K, Kawai T, Kumar H, Sato S, Yonehara S, Akira S. Roles of caspase-8 and caspase-10 in innate immune responses to double-stranded RNA. J Immunol. 2006 Apr 15;176(8):4520-4. .Takahashi K, Kawai T, Kumar H, Sato S, Yonehara S, Akira S. Roles of caspase-8 and caspase-10 in innate immune responses to double-stranded RNA. J Immunol. 2006 Apr 15;176(8):4520-4. .Balachandran S,Kim CN,Yeh WC,Mak TW,Bhalla K,Barber GN. Activation of the dsRNA-dependent protein kinase, PKR, induces apoptosis through FADD-mediated death signaling.EMBO J. 1998 Dec 1;17(23):6888-902.; PMID 8943045, 8565075, 16585540, 9843495)
- IKK1-IKK2-NEMO-COMPLEX (IKK1:IKK2:NEMO) [Cytoplasm] => IKK1-IKK2p-NEMO COMPLEX (IKK2 {phosphorylated}:NEMO {ubiquitinated}:IKKE) [Cytoplasm] (catalysed by TAK1 {phosphorylated, active} [Cytoplasm], TLR3-RIP1-TRIF-TRAF6 (TRIF:RIP1 {ubiquitinated}:TLR3) [Endosome], PRK-TRAF2 (2xPRK {phosphorylated}:TRAF2) [Cytoplasm]; inhibited by TLR3p-TRIF-PI3K (PI3K:TRIF:TLR3 {phosphorylated}) [Endosome]; 
- NFKB1-TPL2 (NFKB1) [Cytoplasm] => TPL2 {phosphorylated} [Cytoplasm] + NFKB1 {phosphorylated} [Cytoplasm] (dissociation; catalysed by IKK1-IKK2p-NEMO COMPLEX (IKK2 {phosphorylated}:NEMO {ubiquitinated}:IKKE) [Cytoplasm]; .Beinke S, Robinson MJ, Hugunin M, Ley SC.Lipopolysaccharide activation of the TPL-2/MEK/extracellular signal-regulated kinase mitogen-activated protein kinase cascade is regulated by IkappaB kinase-induced proteolysis of NF-kappaB1 p105. Mol Cell Biol. 2004 Nov;24(21):9658-67. . Salmeron A, Janzen J, Soneji Y, Bump N, Kamens J, Allen H, Ley SC.Direct phosphorylation of NF-kappaB1 p105 by the IkappaB kinase complex on serine 927 is essential for signal-induced p105 proteolysis.J Biol Chem. 2001 Jun 22;276(25):22215-22. Epub 2001 Apr 10. . Waterfield M, Jin W, Reiley W, Zhang M, Sun SC.IkappaB kinase is an essential component of the Tpl2 signaling pathway.Mol Cell Biol. 2004 Jul;24(13):6040-8.; PMID 15485931, 11297557, 15199157)
- NFKB1 {phosphorylated} [Cytoplasm] => (degraded)
- TPL2 {phosphorylated} [Cytoplasm] => MEK1 [Cytoplasm] (. Dumitru CD, Ceci JD, Tsatsanis C, Kontoyiannis D, Stamatakis K, Lin JH, Patriotis C, Jenkins NA, Copeland NG, Kollias G, Tsichlis PN. TNF-alpha induction by LPS is regulated posttranscriptionally via a Tpl2/ERK-dependent pathway.Cell. 2000 Dec 22;103(7):1071-83. .Beinke S, Robinson MJ, Hugunin M, Ley SC.Lipopolysaccharide activation of the TPL-2/MEK/extracellular signal-regulated kinase mitogen-activated protein kinase cascade is regulated by IkappaB kinase-induced proteolysis of NF-kappaB1 p105. Mol Cell Biol. 2004 Nov;24(21):9658-67. . Salmeron A, Janzen J, Soneji Y, Bump N, Kamens J, Allen H, Ley SC.Direct phosphorylation of NF-kappaB1 p105 by the IkappaB kinase complex on serine 927 is essential for signal-induced p105 proteolysis.J Biol Chem. 2001 Jun 22;276(25):22215-22. Epub 2001 Apr 10. . Waterfield M, Jin W, Reiley W, Zhang M, Sun SC.IkappaB kinase is an essential component of the Tpl2 signaling pathway.Mol Cell Biol. 2004 Jul;24(13):6040-8.; PMID 11163183, 15485931, 11297557, 15199157)
- TPL2 {phosphorylated} [Cytoplasm] => MEK2 [Cytoplasm] (. Dumitru CD, Ceci JD, Tsatsanis C, Kontoyiannis D, Stamatakis K, Lin JH, Patriotis C, Jenkins NA, Copeland NG, Kollias G, Tsichlis PN. TNF-alpha induction by LPS is regulated posttranscriptionally via a Tpl2/ERK-dependent pathway.Cell. 2000 Dec 22;103(7):1071-83. .Beinke S, Robinson MJ, Hugunin M, Ley SC.Lipopolysaccharide activation of the TPL-2/MEK/extracellular signal-regulated kinase mitogen-activated protein kinase cascade is regulated by IkappaB kinase-induced proteolysis of NF-kappaB1 p105. Mol Cell Biol. 2004 Nov;24(21):9658-67. . Salmeron A, Janzen J, Soneji Y, Bump N, Kamens J, Allen H, Ley SC.Direct phosphorylation of NF-kappaB1 p105 by the IkappaB kinase complex on serine 927 is essential for signal-induced p105 proteolysis.J Biol Chem. 2001 Jun 22;276(25):22215-22. Epub 2001 Apr 10. . Waterfield M, Jin W, Reiley W, Zhang M, Sun SC.IkappaB kinase is an essential component of the Tpl2 signaling pathway.Mol Cell Biol. 2004 Jul;24(13):6040-8.; PMID 11163183, 15485931, 11297557, 15199157)
- ERK1 [Cytoplasm] => ERK1 {phosphorylated, active} [Cytoplasm] (catalysed by MEK1 [Cytoplasm]; . Dumitru CD, Ceci JD, Tsatsanis C, Kontoyiannis D, Stamatakis K, Lin JH, Patriotis C, Jenkins NA, Copeland NG, Kollias G, Tsichlis PN. TNF-alpha induction by LPS is regulated posttranscriptionally via a Tpl2/ERK-dependent pathway.Cell. 2000 Dec 22;103(7):1071-83. .Hayashi F, Smith KD, Ozinsky A, Hawn TR, Yi EC, Goodlett DR, Eng JK, Akira S, Underhill DM, Aderem A.The innate immune response to bacterial flagellin is mediated by Toll-like receptor 5. Nature. 2001 Apr 26;410(6832):1099-103. .Yu Y, Zeng H, Lyons S, Carlson A, Merlin D, Neish AS, Gewirtz AT. TLR5-mediated activation of p38 MAPK regulates epithelial IL-8 expression via posttranscriptional mechanism. Am J Physiol Gastrointest Liver Physiol. 2003 Aug;285(2):G282-90. Epub 2003 Apr 17. . Rhee SH, Keates AC, Moyer MP, Pothoulakis C. MEK is a key modulator for TLR5-induced interleukin-8 and MIP3alpha gene expression in non-transformed human colonic epithelial cells.J Biol Chem. 2004 Jun 11;279(24):25179-88. Epub 2004 Apr 6. .Beinke S, Robinson MJ, Hugunin M, Ley SC.Lipopolysaccharide activation of the TPL-2/MEK/extracellular signal-regulated kinase mitogen-activated protein kinase cascade is regulated by IkappaB kinase-induced proteolysis of NF-kappaB1 p105. Mol Cell Biol. 2004 Nov;24(21):9658-67. . Salmeron A, Janzen J, Soneji Y, Bump N, Kamens J, Allen H, Ley SC.Direct phosphorylation of NF-kappaB1 p105 by the IkappaB kinase complex on serine 927 is essential for signal-induced p105 proteolysis.J Biol Chem. 2001 Jun 22;276(25):22215-22. Epub 2001 Apr 10. . Waterfield M, Jin W, Reiley W, Zhang M, Sun SC.IkappaB kinase is an essential component of the Tpl2 signaling pathway.Mol Cell Biol. 2004 Jul;24(13):6040-8.; PMID 11163183, 11323673, 12702497, 15069060, 15485931, 11297557, 15199157)
- ERK1 {phosphorylated, active} [Cytoplasm] => ERK1 {phosphorylated, active} [Nucleus] (transport; .Hayashi F, Smith KD, Ozinsky A, Hawn TR, Yi EC, Goodlett DR, Eng JK, Akira S, Underhill DM, Aderem A.The innate immune response to bacterial flagellin is mediated by Toll-like receptor 5. Nature. 2001 Apr 26;410(6832):1099-103. .Yu Y, Zeng H, Lyons S, Carlson A, Merlin D, Neish AS, Gewirtz AT. TLR5-mediated activation of p38 MAPK regulates epithelial IL-8 expression via posttranscriptional mechanism. Am J Physiol Gastrointest Liver Physiol. 2003 Aug;285(2):G282-90. Epub 2003 Apr 17. . Rhee SH, Keates AC, Moyer MP, Pothoulakis C. MEK is a key modulator for TLR5-induced interleukin-8 and MIP3alpha gene expression in non-transformed human colonic epithelial cells.J Biol Chem. 2004 Jun 11;279(24):25179-88. Epub 2004 Apr 6. . Dumitru CD, Ceci JD, Tsatsanis C, Kontoyiannis D, Stamatakis K, Lin JH, Patriotis C, Jenkins NA, Copeland NG, Kollias G, Tsichlis PN. TNF-alpha induction by LPS is regulated posttranscriptionally via a Tpl2/ERK-dependent pathway.Cell. 2000 Dec 22;103(7):1071-83. .Beinke S, Robinson MJ, Hugunin M, Ley SC.Lipopolysaccharide activation of the TPL-2/MEK/extracellular signal-regulated kinase mitogen-activated protein kinase cascade is regulated by IkappaB kinase-induced proteolysis of NF-kappaB1 p105. Mol Cell Biol. 2004 Nov;24(21):9658-67. . Salmeron A, Janzen J, Soneji Y, Bump N, Kamens J, Allen H, Ley SC.Direct phosphorylation of NF-kappaB1 p105 by the IkappaB kinase complex on serine 927 is essential for signal-induced p105 proteolysis.J Biol Chem. 2001 Jun 22;276(25):22215-22. Epub 2001 Apr 10. . Waterfield M, Jin W, Reiley W, Zhang M, Sun SC.IkappaB kinase is an essential component of the Tpl2 signaling pathway.Mol Cell Biol. 2004 Jul;24(13):6040-8.; PMID 11323673, 12702497, 15069060, 11163183, 15485931, 11297557, 15199157)
- ERK1 {phosphorylated, active} [Nucleus] => AP1 [Nucleus]
- ERK1 {phosphorylated, active} [Nucleus] => TNFalpha mRNA [Nucleus] (transcription; . Dumitru CD, Ceci JD, Tsatsanis C, Kontoyiannis D, Stamatakis K, Lin JH, Patriotis C, Jenkins NA, Copeland NG, Kollias G, Tsichlis PN. TNF-alpha induction by LPS is regulated posttranscriptionally via a Tpl2/ERK-dependent pathway.Cell. 2000 Dec 22;103(7):1071-83.; PMID 11163183)
- ERK1 {phosphorylated, active} [Nucleus] => IL8 mRNA [Nucleus] (transcription; .Yu Y, Zeng H, Lyons S, Carlson A, Merlin D, Neish AS, Gewirtz AT. TLR5-mediated activation of p38 MAPK regulates epithelial IL-8 expression via posttranscriptional mechanism. Am J Physiol Gastrointest Liver Physiol. 2003 Aug;285(2):G282-90. Epub 2003 Apr 17. . Rhee SH, Keates AC, Moyer MP, Pothoulakis C. MEK is a key modulator for TLR5-induced interleukin-8 and MIP3alpha gene expression in non-transformed human colonic epithelial cells.J Biol Chem. 2004 Jun 11;279(24):25179-88. Epub 2004 Apr 6.; PMID 12702497, 15069060)
- AP1 [Nucleus] => IL23a mRNA [Nucleus] (transcription)
- AP1 [Nucleus] => IL12b mRNA [Nucleus] (transcription)
- ERK2 [Cytoplasm] => ERK2 [Cytoplasm] (catalysed by MEK2 [Cytoplasm])